NAT1 (N-acetyltransferase 1 (arylamine N-acetyltransferase))
Signalling relations curated in SPIKE. Organism: Homo sapiens.

- Interacts with: NAA10 (IP) [PMID 12888564]